Ticagrelor
Homo sapiens, Comparative Toxicogenomics Database, MeSH D000077486

Interactions in context:
- Ticagrelor binds to and results in decreased activity of P2RY12 protein (PMID 19637098)
- Ticagrelor inhibits the reaction [4-nitrobenzylthioinosine binds to SLC29A1 protein] (PMID 28041785)
- Ticagrelor inhibits the reaction [SLC29A1 protein results in increased uptake of Adenosine] (PMID 28041785)

Effects on cell and tissue processes:
- [epigallocatechin gallate affects import into cell] which results in decreased import of Ticagrelor, in Caco-2 Cells (PMID 32827518)
- [gallocatechol affects import into cell] which results in decreased import of Ticagrelor, in Caco-2 Cells (PMID 32827518)
